Reaction: acetyl-CoA + a 2-oxo acid + H2O = 2-Alkylmalic acid + CoA
Not balanced or not checked.
Compounds:
- acetyl-CoA (MNXM1104266; chebi:57288), C23H34N7O17P3S, charge -4, SMILES CC(=O)SCCNC(=O)CCNC(=O)[C@H](O)C(C)(C)COP(=O)([O-])OP(=O)([O-])OC[C@H]1O[C@@H](N2C=NC3=C2N=CN=C3N)[C@H](O)[C@@H]1OP(=O)([O-])[O-]
- a 2-oxo acid (named as in the source reaction)
- H2O (WATER; mnx:WATER), H2O, charge 0, SMILES [H]O[H]
- 2-Alkylmalic acid (MNXM6690; chebi:80994), C4H5O5*, charge 0, SMILES [*]C(O)(CC(=O)O)C(=O)O
- CoA (MNXM727276; chebi:57287), C21H32N7O16P3S, charge -4, SMILES CC(C)(COP(=O)([O-])OP(=O)([O-])OC[C@H]1O[C@@H](N2C=NC3=C2N=CN=C3N)[C@H](O)[C@@H]1OP(=O)([O-])[O-])[C@@H](O)C(=O)NCCC(=O)NCCS

The same reaction in each source database:
- KEGG: 2-Oxo acid + Acetyl-CoA + H2O <=> 2-Alkylmalic acid + CoA

Names: acetyl-CoA:2-oxo-acid C-acetyltransferase (thioester-hydrolysing, carboxymethyl-forming)
EC numbers: 2.3.3.-
Source identifiers: KEGG R08680
MetaNetX MNXR150381
